Molybdenum
Organism: Homo sapiens
Source: UniProt keyword, keyword

Members (6):
- AOX1, GPHN, MTARC1, MTARC2, SUOX, XDH